Regulated operon: lepA-hemN-hrcA-grpE-dnaKJ-yqeTUV
Species: Bacillus subtilis 168
Database: DBTBS 4.1

Genes; Synonyms; Direction; Genome position; function, COG ID and conserved groups, where given
lepA; yqeQ; -; 2630910..2632748; COG0481M; lp_2015-LAB lp_2015-STA x0099-CLO
hemN; yqeR; -; 2629718..2630857; COG0635H; x1621-STA
hrcA; yqeS; -; 2628606..2629637; COG1420K; hrcA-BAC hrcA-STA hrcA-STR
grpE; -; 2627971..2628534; COG0576O; grpE-STA
dnaK; -; 2626112..2627947; COG0443O; dnaK-BAC dnaK-MYC dnaK-STA
dnaJ; -; 2624785..2625912; COG0484O; dnaJ-BAC dnaJ-STA dnaJ-STR
yqeT; -; 2623825..2624760; COG2264J; yqeT-BAC
yqeU; -; 2623032..2623802; COG1385S
yqeV; -; 2620909..2622264
Operon evidence: Northern blotting (8.0 kb hrcA-grpE-dnaKJ-yqeTUV transcript and a 7.0 kb lepA-hemN-hrcA-grpE-dnaK transcript)
Reference: Schulz A, et al. (1994), Homuth G, et al. (1996), Hippler B, et al. (1997), Homuth G, et al. (1997), Condon C, et al. (2002), Genbank D83717, Genbank X52064
Comments: Readthrough terminators downstream of lepA and dnaK lead to a 1.8 kb monocistronic lepA transcript and a 3.6 kb hrcA-grpE-dnaK transcript, respectively. The internal promoter upstream of dnaJ produces to a 4.3 kb dnaJ-yqeTUV transcript. A cleavage site between hrcA and grpE produced a 7.0 kb grpE-dnaKJ-yqeTUV mRNA and a 2.6 kb grpE-dnaK mRNA molecule. Slot-blot and immunoblot experiments with a lepA mutant showed that lepA and hemN are transcribed from the same promoter.
Binding factor
Regulation; Location; Absolute position; Binding seq.(cis-element); Experimental evidence
SigA; Promoter; -58:+12; 2632774..2632843; ACTTTTCTCTTTCTTGTTTTACATTGAATCTTTACAATCCTATTGATATAATCTAAGCTAGTGTATTTTG
Hippler B, et al. (1997): PE
ArfM; Positive; ND; ND; ND
Homuth G, et al. (1999): RG PE
HrcA; Negative; +5:+31; 2629652..2629678; TTAGCACTCGCTTATTGAGAGTGCTAA
Zuber U, et al. (1994): SDM HB Voelker U, et al. (1994): 2D PAGE, HB
SigA; Promoter; -49:+18; 2629665..2629731; TGGGTGAGTTATAATTGACATTTTTCTTGTGGTTTGATACTTTTGTTATAGAATTAGCACTCGCTTA
Wetzstein M, et al. (1992): PE NB Homuth G, et al. (1997): NB
unknown; Promoter; -49:+8; 2629812..2629868; CGGCCGTTCCCTGGATGGACTTTTCCCAAGCGTGTTAAAAGACCTCGCTGAAAAAGG
Wetzstein M, et al. (1992): PE
unknown; Promoter; -52:+8; 2628548..2628607; AAGGGAATTTTGGCAAATTTTATCGAAGGGCAGCACCTGTCCTTCTCCTTACACTTTGAG
Wetzstein M, et al. (1992): PE Voelker U, et al. (1994): 2D PAGE
SigA; Promoter; ND; 2625933..2625985; AAAGGAATTGAAAAATCATAATTCAAAATGATACAATCTAATTTATGTGAGAA
Homuth G, et al. (1997): NB
Terminator sequence; Absolute position; Position from stop codon; Free energy [kcal/mol]
Downstream of
AAAAATCGGTGCATTAAAATGTACCGATTTTTTTATTTAGCC >>>>>>>>> <<<<<<<<<
yqeV
AGAAAGTCAAAGTCAGGCATCTCTTGGCTTTGACTTTTTTTCTTGCCCGGG >>>>>>>>>>>> <<<<<<<<<<<<
dnaK
TCCGAAAAAACAATAGAAGCCGCCGCAGTCTTGTACTGCGGCTTCTTTCTGTAAAGA >>>>>>>> <<<<<<<<
lepA
